# argF-xynR

Organism: Escherichia coli K-12 MG1655
Source: RegulonDB 14.5
Location: 288404-290305, reverse strand
Promoter sequences: the transcription start is the capital letter

Genes in order:
1. argF (b0273): CP4-6 prophage; ornithine carbamoyltransferase ArgF
2. xynR (b0272): CP4-6 prophage; DNA-binding transcriptional repressor XynR

Transcription units:
- xynR. Weak evidence.
- argF, xynR; activated by [2Fe-2S] cluster. Weak evidence, PMID 37026477.
- argF, from promoter argFp (sigma70), start -35 from argF, sequence gtaagaaagaattgtgaaatggggttgcaaatgaataattacacatataaagtgaattttAattcaataagtggcgttcgc; repressed by ArgR-L-arginine. Unrated evidence, PMID 6348703, 32211022.
